Reaction: diphosphate (MNXM11) + H(+) (MNXM1) + dGMP (MNXM736654) = ATP (MNXM3) + H2O (WATER)
Mass and charge balanced.
Compounds:
- diphosphate (MNXM11; chebi:33019), HO7P2, charge -3, SMILES [H]OP(=O)([O-])OP(=O)([O-])[O-]
- H(+) (MNXM1; mnx:PROTON), H, charge 1, SMILES [H+]
- dGMP (MNXM736654; chebi:57673), C10H12N5O7P, charge -2, SMILES NC1=NC2=C(N=CN2[C@H]2C[C@H](O)[C@@H](COP(=O)([O-])[O-])O2)C(=O)N1
- ATP (MNXM3; chebi:30616), C10H12N5O13P3, charge -4, SMILES NC1=NC=NC2=C1N=CN2[C@@H]1O[C@H](COP(=O)([O-])OP(=O)([O-])OP(=O)([O-])[O-])[C@@H](O)[C@H]1O
- H2O (WATER; mnx:WATER), H2O, charge 0, SMILES [H]O[H]

The same reaction in each source database:
- ModelSEED: H2O + ATP = PPi + 2 H+ + dGMP

Names: Nucleoside-triphosphate diphosphatase; 3.6.1.19-RXN.c.chlamyexp.ATP_DGMP; NTP diphosphatase; NTP pyrophosphatase; NTP pyrophosphohydrolase; Nucleoside-triphosphate pyrophosphatase; nucleoside-triphosphate pyrophosphohydrolase
EC numbers: 3.6.1.19 (Transferred entry: 3.6.1.9)
Source identifiers: ModelSEED rxn38855
MetaNetX MNXR182565
